Curated chemical-gene interactions, Comparative Toxicogenomics Database
Organism: organism not stated

The compound affects the localization of protein:
- ATP7A, ATP7B (PMID 20566629)

The compound results in decreased activity of protein:
- GLRX (PMID 20566629)

Interactions in context:
- [the compound co-treated with Hydrogen Peroxide] promotes the reaction [APP protein modified form binds to APP protein modified form] (PMID 15635660)
- [the compound co-treated with Hydrogen Peroxide] results in increased oxidation of APP protein modified form (PMID 15635660)
- Methionine affects the reaction [[the compound co-treated with Hydrogen Peroxide] results in increased oxidation of APP protein modified form] (PMID 15635660)
- Methionine promotes the reaction [[the compound co-treated with Hydrogen Peroxide] promotes the reaction [APP protein modified form binds to APP protein modified form]] (PMID 15635660)
- Buthionine Sulfoximine inhibits the reaction [the compound affects the localization of ATP7A protein] (PMID 20566629)
- the compound promotes the reaction [GLRX protein binds to ATP7A protein] (PMID 20566629)
- Buthionine Sulfoximine inhibits the reaction [the compound affects the localization of ATP7B protein] (PMID 20566629)
- [the compound binds to pyrrolidine dithiocarbamic acid] which results in decreased expression of CASP12 protein (PMID 20920558)
- [the compound binds to pyrrolidine dithiocarbamic acid] which results in increased expression of DDIT3 mRNA (PMID 20920558)
- Acetylcysteine inhibits the reaction [[the compound co-treated with Buthionine Sulfoximine] results in decreased activity of GLRX protein] (PMID 20566629)
- [the compound co-treated with Buthionine Sulfoximine] results in decreased activity of GLRX protein (PMID 20566629)
- the compound inhibits the reaction [HGF protein binds to MET protein] (PMID 15161915)
- the compound inhibits the reaction [HGF protein results in increased activity of MET protein] (PMID 15161915)
- Diethyl Pyrocarbonate inhibits the reaction [the compound inhibits the reaction [HGF protein binds to MET protein]] (PMID 15161915)
- the compound promotes the reaction [Hydrogen Peroxide results in increased oxidation of SNCA protein] (PMID 16839607)

Effects on cell and tissue processes:
- CAT protein inhibits the reaction [the compound results in decreased cardiac muscle contraction], in Heart Ventricles, Papillary Muscles (PMID 29772264)
- alpha-Tocopherol inhibits the reaction [the compound results in increased membrane lipid catabolic process] (PMID 10190047)
- the compound results in increased membrane lipid catabolic process (PMID 10190047)
- habenariol affects the reaction [the compound results in increased membrane lipid catabolic process] (PMID 10190047)

Compound: cupric chloride (MeSH C029892)
